# Membrane attack complex
Organism: Mus musculus
Complex Portal accession: CPX-6202
Also called: MAC
Assembly: Hetero 25-mer

Transmembrane complex of the terminal pathway of complement activation that plays a key role in the innate and adaptive immune response by forming pores in the plasma membrane of target cells due for destruction. Sublytic MAC modulates inflammation and proliferation when formed on self-cells; host cells are protected from bystander damage by the GPI-anchored receptor CD59 (O55186/P58019).

Properties: Complex assembly is initiated by proteolytic cleavage of Complement C5 precurser (P06684) into anaphylatoxin C5a (P06684-PRO_0000005994) and Complement C5b (P06684-PRO_0000005991, P06684-PRO_0000005995). C5b sequentially binds C6, C7, C8 and multiple copies of the pore-forming subunit C9. From cryo-EM experiments it has been estimated that 18-22 C9 chains oligomerize to give rise to a large beta-barrel that forms a 110 A diameter pore in target membranes.

Gene Ontology: plasma membrane (GO:0005886); membrane attack complex (GO:0005579); positive regulation of immune response (GO:0050778)

Components:
C7 (Complement component C7, UniProt D3YXF5), 1 copy
C6 (Complement component C6, UniProt E9Q6D8), 1 copy
C9 (Complement component C9, UniProt P06683), 18 copies
Hc processed chain (Complement C5, UniProt P06684-PRO_0000005991), 1 copy
Hc processed chain (Complement C5, UniProt P06684-PRO_0000005995), 1 copy
C8b (Complement component C8 beta chain, UniProt Q8BH35), 1 copy
C8a (Complement component C8 alpha chain, UniProt Q8K182), 1 copy
C8g (Complement component C8 gamma chain, UniProt Q8VCG4), 1 copy

Evidence: biological system reconstruction evidence based on orthology evidence used in manual assertion (ECO:0005544)
References: PMID 30552328, PMID 26841837, PMID 26489954